alatrofloxacin
Homo sapiens, Comparative Toxicogenomics Database, MeSH C106856

Alatrofloxacin results in increased expression of mRNA:
- BMP6, CXCL8, IL24, PID1, SLPI (PMID 32816093)
